Pathway: L-tryptophan degradation via kynurenine pathway
Organism: Salinibacter ruber (strain DSM 13855 / M31)

Class: Amino-acid degradation

Sub-pathway: L-kynurenine from L-tryptophan
Step 2 of 2: Kynurenine formamidase, gene kynB (SRU_1503), UniProt Q2S2F5, EC 3.5.1.9
  N-formyl-L-kynurenine + H2O = L-kynurenine + formate + H(+) [RHEA:13009]
  Cofactors: Zn(2+)
  Evidence for the pathway: by sequence model
